Reaction: 2-isopropylmalate hydro-lyase
KEGG reaction R03968

## Equation
alpha-Isopropylmalate <=> 2-Isopropylmaleate + H2O

## Compounds
* H2O (C00001, H2O)
* alpha-Isopropylmalate (C02504, C7H12O5)
* 2-Isopropylmaleate (C02631, C7H10O4)

## Substrate-product pairs
* alpha-Isopropylmalate / 2-Isopropylmaleate (RC01041)

## Pathways
* Valine, leucine and isoleucine biosynthesis (map00290)
* Metabolic pathways (map01100)
* Biosynthesis of secondary metabolites (map01110)
* 2-Oxocarboxylic acid metabolism (map01210)

## Modules
* Leucine biosynthesis, 2-oxoisovalerate => 2-oxoisocaproate (M00432)

## Enzymes
* 3-isopropylmalate dehydratase (EC 4.2.1.33)

## Orthologs
* 3-isopropylmalate dehydratase (LEU1, K01702): budding yeast LEU1
* 3-isopropylmalate/(R)-2-methylmalate dehydratase large subunit (leuC, IPMI-L, K01703): Arabidopsis IIL1; E. coli leuC
* 3-isopropylmalate/(R)-2-methylmalate dehydratase small subunit (leuD, IPMI-S, K01704): Arabidopsis AT2G43090; E. coli leuD
* 3-isopropylmalate/methylthioalkylmalate dehydratase small subunit (MAM-IS, IPMI2, K21359): Arabidopsis IPMI2, IPMI1

## Cross-references
* RHEA: 16296
